C1b-C2b:*-*:C1b+C1c-C1b+C2c; C1c-C2c:*-*:C1a+C1b+C2b-C1a+C2b+C2b
KEGG reaction class RC01835 (atom-type changes at the reaction centre, the different atoms and the matched atoms)

[Substrate-product pairs]
Retinol / all-trans-13,14-Dihydroretinol

[Reactions]
all-trans-13,14-Dihydroretinol + Acceptor <=> Retinol + Reduced acceptor (R07163)

[Pathways]
Retinol metabolism (rn00830)

[Orthologs]
all-trans-retinol 13,14-reductase [EC:1.3.99.23] (K09516)
